THORLNC (Homo sapiens): relations recorded in Comparative Toxicogenomics Database

THORLNC is affected by avobenzone [PMID 31016361]; sodium arsenite [PMID 29301061]; titanium dioxide [PMID 34973136].